Text mining of the figure suggests these Homo sapiens genes: SCD, PPARA, RARA, PPARD, KERA, PPARG, ACTD, RXRA

Paper: PMC4841025
Pathway figure: Chronic subordination stress selectively downregulates the insulin signaling pathway in liver and skeletal muscle but not in adipose tissue of male mice
